EC 3.2.1.1: alpha-amylase (BRENDA) (part 4 of 48)

Protein (continued):
- amyS (P06278) (wild-type; CICC 10181); Bacillus licheniformis, Bacillus licheniformis CICC 10181 [Liu 2008b]
- amyS (P06279) (sp. US100); Geobacillus stearothermophilus [Khemakhem 2009]
- B6RB08 (active site residues Asp214, Glu250, and Asp315, as well as the residues making up the calcium (Asn118, Arg175, Asp184, and His218) and chloride (Arg212, Asn313, and Arg351) binding sites are fully conserved in HdAmyI; disk abalone); Haliotis discus discus [Nikapitiya 2009]
- bgtg-1 (Q2KJQ1); Blattella germanica [Saltzmann 2006, Myers 2018]
- C0LZ63 (i.e. Geobacillus caldoxylosilyticus); Parageobacillus caldoxylosilyticus, Parageobacillus caldoxylosilyticus TK4 [Homaei 2016]
- C497_15937 (D8J7H2); Halalkalicoccus jeotgali, Halalkalicoccus jeotgali DSM 18796 [Zorgani 2014]
- CCAP (Q75UG5); Periplaneta americana [Sakai 2004]
- D0KTV8; Saccharolobus solfataricus, Saccharolobus solfataricus 98/2 [Haseltine 1999a]
- D4P4Y7; Saccharomycopsis fibuligera, Saccharomycopsis fibuligera KZ [Hostinova 2010]
- G4Y5W9; Anoxybacillus sp. GXS-BL [Liao 2019]
- GH13Amy-2 (B1NLD3), GH13Amy-1 (B1NLD4); Helicoverpa armigera [Bhide 2015]
- H2N0D4; Oryzias latipes [Mizutani 2012]
- Htur_2110 (D2RTP2) (catalytic region of the alpha-amylase; i.e. Halococcus turkmenicus); Haloterrigena turkmenica, Haloterrigena turkmenica ATCC 51198, Haloterrigena turkmenica DSM 5511, Haloterrigena turkmenica NCIMB 13204, Haloterrigena turkmenica VKM B-1734 [Santorelli 2016]
- J9PXA2; Geobacillus thermoleovorans, Geobacillus thermoleovorans MTCC 4220, Geobacillus thermoleovorans NP-54 [Parashar 2017, Parashar 2016]
- malA (L8B068); Haloarcula japonica [Onodera 2013]
- O31193 (i.e. Bacillus stearothermophilus); Geobacillus stearothermophilus [Gai 2018]
- O33476; Pyrococcus sp., Pyrococcus sp. KOD1 [Tachibana 1996]
- P00692; Bacillus amyloliquefaciens, Bacillus amyloliquefaciens CICIM B2125 [Alikhajeh 2010, Liu 2010b]
- P09107; Tribolium castaneum [Channale 2016]
- P20845; Priestia megaterium, Priestia megaterium WHO [Ghollasi 2010]
- P86331; Bacillus sp. Ferdowsicous [Homaei 2016]
- Q2QC88; Thermococcus onnurineus [Lim 2007]
- Q47R94; Thermobifida fusca [Cipolla 2012]
- Q8LJQ6 (AAA, cultivar nanicao); Musa acuminata [Junior 2006]
- Saci_1162 (Q4J9M2); Sulfolobus acidocaldarius, Sulfolobus acidocaldarius DSM 639 [Ellen 2009, Choi KH 2015]
- SSO1172 (Q97YY0); Saccharolobus solfataricus, Saccharolobus solfataricus P2 [Worthington 2003]
- susG (Q8A1G3) (human gut symbiont); Bacteroides thetaiotaomicron [Koropatkin 2010]
- T1WDH2; Moneuplotes crassus [Yang 2013]
- T1WE96; Euplotes focardii [Yang 2013]
- Tpet_0965 (A5ILB0); Thermotoga petrophila, Thermotoga petrophila DSM 13995 [Hameed 2017]
- W8SKF6; Pseudoalteromonas sp. 2-3 [Sanchez 2019]

Reaction and mechanism:
- (alpha-D-glucopyranosyl-(1-4))n-alpha-D-glucopyranose + H2O = (alpha-D-glucopyranosyl-(1-4))n-m-alpha-D-glucopyranose + (alpha-D-glucopyranosyl-(1-4))m-alpha-D-glucopyranose (PFTA is a bifunctional enzyme showing alpha-amylase as well as cyclodextrin-hydrolyzing activity); Pyrococcus furiosus [Yang 2004]
- (alpha-D-glucopyranosyl-(1-4))n-alpha-D-glucopyranose + H2O = (alpha-D-glucopyranosyl-(1-4))n-m-alpha-D-glucopyranose + (alpha-D-glucopyranosyl-(1-4))m-alpha-D-glucopyranose (TVAII is a bifunctional enzyme showing alpha-amylase as well as cyclodextrin-hydrolyzing activity, the enzyme hydrolyzes alpha-1,4-glucosidic linkages and alpha-1,6-glucosidic linkages, active site structure and substrate binding structure, Trp356 is involved in substrate binding, and Tyr374 is involved in substrate orientation for catalysis); Thermoactinomyces vulgaris [Mizuno 2004]
- (alpha-D-glucopyranosyl-(1-4))n-alpha-D-glucopyranose + H2O = (alpha-D-glucopyranosyl-(1-4))n-m-alpha-D-glucopyranose + (alpha-D-glucopyranosyl-(1-4))m-alpha-D-glucopyranose (Tyr105 and Thr212 at outermost substrate binding subsites -6 and +4 control substrate specificity, oligosaccharide cleavage patterns, and multiple binding modes of alpha-amylase 1); Hordeum vulgare [Bak-Jensen 2004]
- (alpha-D-glucopyranosyl-(1-4))n-alpha-D-glucopyranose + H2O = (alpha-D-glucopyranosyl-(1-4))n-m-alpha-D-glucopyranose + (alpha-D-glucopyranosyl-(1-4))m-alpha-D-glucopyranose (active site mobility and structure of the psychrophilic alpha-amylase, ligand binding mechanism and conformational changes, side chains involved in substrate binding are strictly conserved, overview); Pseudoalteromonas haloplanktis [D'Amico 2006]
- (alpha-D-glucopyranosyl-(1-4))n-alpha-D-glucopyranose + H2O = (alpha-D-glucopyranosyl-(1-4))n-m-alpha-D-glucopyranose + (alpha-D-glucopyranosyl-(1-4))m-alpha-D-glucopyranose (endo mode of action); Bacillus subtilis [Najafi 2005b]
- (alpha-D-glucopyranosyl-(1-4))n-alpha-D-glucopyranose + H2O = (alpha-D-glucopyranosyl-(1-4))n-m-alpha-D-glucopyranose + (alpha-D-glucopyranosyl-(1-4))m-alpha-D-glucopyranose (isozyme Amyl III acts on the alpha-1,4-glycosidic linkage of the inner granule and releases oligosaccharides, decomposition of granules into G2 and G3); Aspergillus awamori [Matsubara 2004]
- (alpha-D-glucopyranosyl-(1-4))n-alpha-D-glucopyranose + H2O = (alpha-D-glucopyranosyl-(1-4))n-m-alpha-D-glucopyranose + (alpha-D-glucopyranosyl-(1-4))m-alpha-D-glucopyranose (mode of action); Vibrio sp. [Najafi 2005a]
- (alpha-D-glucopyranosyl-(1-4))n-alpha-D-glucopyranose + H2O = (alpha-D-glucopyranosyl-(1-4))n-m-alpha-D-glucopyranose + (alpha-D-glucopyranosyl-(1-4))m-alpha-D-glucopyranose (reaction mechanism and kinetic mechanism); Bacillus licheniformis [Bravo Rodriguez 2006]
- (alpha-D-glucopyranosyl-(1-4))n-alpha-D-glucopyranose + H2O = (alpha-D-glucopyranosyl-(1-4))n-m-alpha-D-glucopyranose + (alpha-D-glucopyranosyl-(1-4))m-alpha-D-glucopyranose (residues Asp204, Glu240, and Asp305 are involved in catalysis, residues His118, Ala206, Lys207, and His304 are important for starch binding); Zabrotes subfasciatus [Pelegrini 2006]
- (alpha-D-glucopyranosyl-(1-4))n-alpha-D-glucopyranose + H2O = (alpha-D-glucopyranosyl-(1-4))n-m-alpha-D-glucopyranose + (alpha-D-glucopyranosyl-(1-4))m-alpha-D-glucopyranose (the active site structure involves the catalytic residues D197, E233, and D300, reaction mechanism); Homo sapiens [Li 2005]
- (alpha-D-glucopyranosyl-(1-4))n-alpha-D-glucopyranose + H2O = (alpha-D-glucopyranosyl-(1-4))n-m-alpha-D-glucopyranose + (alpha-D-glucopyranosyl-(1-4))m-alpha-D-glucopyranose (the reaction mechanism involves no typical conformational change of the flexible loop, residues 303-309, that constitutes the surface edge of the substrate binding cleft, but only a small movement of the segment from residues 304/305, conformational change of catalytic residue Asp300 upon substrate binding, flexibility of the active site depends on the substrate aglycon bound, overview); Sus scrofa [Zhuo 2004]

Natural substrates and products:
- AmyB enzymatic activity is negligible when acarbose, a maltotetraose is present, indicating that AmyB cleaves maltose units from the nonreducing end of maltooligosaccharides; Thermotoga neapolitana, Thermotoga neapolitana 41025 [Park 2010]
- AmyH might be a substrate of the Twin-ariginine translocase Tat pathway; Haloarcula hispanica [Hutcheon 2005]
- alpha-Amylase production is highly dependent on starch availability and is supressed in the presence of glucose or other reducing sugars whereas the transformed Xanthomonas expressing the hyperthermophilic alpha-amylase from Pyrococcus woesei produces similar levels of recombinant alpha-amylase activity, regardless of the carbon source present in growth medium; Xanthomonas campestris [Konsoula 2008]
- alpha-amylase hydrolyzes beta-cyclodextrin with difficulty, and fails to hydrolyze gamma-cyclodextrin to any appreciable extent; Sus scrofa [Larson 2010]
- alpha-amylases are endo-acting enzymes that randomly cleave the 1,4-alpha-D-glucosidic linkages between adjacent glucose units in linear amylose chains. As a result, they generate dextrins and smaller polymers composed of glucose units; Arthrobacter agilis, Arthrobacter agilis PAMC 27388 [Kim 2017]
- does not hydrolyze beta-cyclodextrin and dextran; Citrus sinensis [Mohamed 2010]
- high-molecular-mass compounds containing alpha-1,4 linkages are the best substrates for the enzyme. After 5 min reaction, no hydrolytic activity can be detected using maltose, xylan, pullulan or alpha-, beta- and gamma-cyclodextrins as substrates; Anabaena sp. [Reyes-Sosa 2010]
- inability to hydrolyze pullulan and beta-cyclodextrin with less than 10% of the specific activity of starch; Thermotoga neapolitana, Thermotoga neapolitana 41025 [Park 2010]
- key enzyme in digestive system; Tribolium confusum [Bandani 2006]
- soybean alpha-amylase shows high specificity for its primary substrate starch, followed by amylopectin and dextrin (III), lower activity with amylopectin, overview; Glycine max [Kumari 2010]
- the crustacean cardioactive peptide isolated from midgut and central nervous system of cockroaches exhibits alpha-amylase activity in the midgut and might be involved in digestion of carbohydrate in a paracrine manner, CCAP also shows myotropic activity and might also be involved in stimulation of midgut contraction; Periplaneta americana [Sakai 2004]
- the digestive endo-type enzyme plays an essential role in the carbohydrate metabolism and energy production of the insect, Zabrotes subfasciatus is able to infest stored beans of Phaseolus vulgaris causing severe crop losses in Latin America and Africa; Zabrotes subfasciatus [Pelegrini 2006]
- the extracellular enzyme hydrolyses alpha-1,4 glucosidic linkages randomly throughout the starch molecule in an endo-fashion producing oligosaccharides and monosaccharides, including maltose, glucose and alpha limit dextrin; Aspergillus oryzae, Aspergillus oryzae EMS-18 [Abdullah 2015]
- 2 starch + H2O -> 2 malto-oligosaccharides + maltose; Pseudoalteromonas haloplanktis [D'Amico 2006]
- 2-chloro-4-nitrophenyl alpha-D-maltotrioside + H2O -> 2-chloro-4-nitrophenol + alpha-D-maltotriose; Bacillus sp. (in: Bacteria) [Yadav 2009]
- 3 glycogen -> maltotriose + maltotetraose + maltopentaose (approx. 10% of activity with starch); Mycothermus thermophilus [Aquino 2003a]
- 3 starch + 2 H2O -> 3 malto-oligosaccharides + D-glucose + maltose; Penicillium griseofulvum [Ertan 2006]
- 4-nitrophenyl alpha-D-maltohexaoside + H2O -> ?; Thermotoga neapolitana [Park 2010]
- 4-nitrophenyl maltoheptaoside + H2O -> 4-nitrophenol + maltoheptaoside; Anabaena sp. [Reyes-Sosa 2010]
- alpha-1,4-glucan + H2O -> fragments of alpha-1,4-glucan; Geobacillus stearothermophilus [Suvd 2001]
- amylase + H2O -> ?; Thermotoga neapolitana [Park 2010]
- amylopectin + H2O -> ?; Thermotoga neapolitana, Bacteroides thetaiotaomicron [Park 2010, Koropatkin 2010]
- amylopectin + H2O -> ? (86% activity compared to potato soluble starch); Geobacillus sp., Geobacillus sp. IIPTN / MTCC 5319 [Dheeran 2010]
- amylopectin + H2O -> ? (intestine and muscle alpha-amylase); Ascaris suum [Zoltowska 2001]
- amylopectin + H2O -> malto-oligosaccharides; Heterorhabditis bacteriophora [Mohamed 2004]
- amylopectin + H2O -> malto-oligosaccharides (73% activity compared to corn starch); Citrus sinensis [Mohamed 2010]
- amylose + H2O -> ?; Bacteroides thetaiotaomicron [Koropatkin 2010]
- amylose + H2O -> ? (intestine and muscle alpha-amylase); Ascaris suum [Zoltowska 2001]
- amylose + H2O -> fragments of amylose; Methanocaldococcus jannaschii [Kim 2001]
- amylose + H2O -> malto-oligosaccharides; Homo sapiens, Hordeum vulgare, Heterorhabditis bacteriophora [Kandra 2005, Juge 2006, Mohamed 2004]
- amylose + H2O -> malto-oligosaccharides (soluble substrate); Homo sapiens, Sus scrofa, Bacillus licheniformis, Bacillus amyloliquefaciens, Aspergillus oryzae [Yoon 2005]
- amylose + H2O -> maltooligosaccharides; Hordeum vulgare [Oudjeriouat 2003]
- amylose + H2O -> maltotriose + maltotetraose + maltopentaose (approx. 10% of activity with starch); Mycothermus thermophilus [Aquino 2003a]
- cassava starch + H2O -> ? (129% activity compared to potato soluble starch); Geobacillus sp., Geobacillus sp. IIPTN / MTCC 5319 [Dheeran 2010]
- corn flour + H2O -> ? (58% activity compared to potato soluble starch); Geobacillus sp., Geobacillus sp. IIPTN / MTCC 5319 [Dheeran 2010]
- corn starch + H2O -> ? (107% activity compared to potato soluble starch); Geobacillus sp., Geobacillus sp. IIPTN / MTCC 5319 [Dheeran 2010]
- corn starch + H2O -> malto-oligosaccharides (100% activity); Citrus sinensis [Mohamed 2010]
- dextrin + H2O -> ?; Anabaena sp. [Reyes-Sosa 2010]
- dextrin + H2O -> malto-oligosaccharides (67% activity compared to corn starch); Citrus sinensis [Mohamed 2010]
- glycogen + H2O -> ?; Lactiplantibacillus plantarum, Bacillus subtilis, Geobacillus stearothermophilus, Pyrococcus furiosus, Bacillus licheniformis, Bacillus amyloliquefaciens, Rhodothermus marinus, Pyrococcus woesei, Thermotoga maritima, Lederbergia lentus, Thermoactinomyces vulgaris, Rhizopus sp., Thermomyces lanuginosus, Thermococcus litoralis, Thermothelomyces heterothallicus, Chloroflexus aurantiacus, Thermus filiformis, Mycothermus thermophilus, Lipomyces kononenkoae, Alicyclobacillus acidocaldarius, Dictyoglomus thermophilum, Thermococcus hydrothermalis, Desulfurococcus mucosus, Anoxybacillus flavithermus, Thermococcus profundus, Pyrodictium abyssi, Thermococcus fumicolans, Staphylothermus marinus, Lactobacillus amylovorus, Halothermothrix orenii, Thermococcus aggregans, Thermococcus celer, Thermococcus guaymasensis, Thermotoga neapolitana, Thermotoga neapolitana 41025 [Prakash 2010, Park 2010]
- glycogen + H2O -> ? (glycogen from Ascaris suum, intestine and muscle alpha-amylase); Ascaris suum [Zoltowska 2001]
- glycogen + H2O -> malto-oligosaccharides; Heterorhabditis bacteriophora, Sus scrofa, Glyphodes pyloalis [Mohamed 2004, Larson 2010, Yezdani 2010]
- glycogen + H2O -> malto-oligosaccharides (81% activity compared to corn starch); Citrus sinensis [Mohamed 2010]
- maltoheptaose + H2O -> maltose + D-glucose + ?; Thermotoga neapolitana [Park 2010]
- maltohexaose + H2O -> 3 maltose; Thermotoga neapolitana [Park 2010]
- maltopentaose + H2O -> malto-oligomers + maltose; Bacillus amyloliquefaciens [Demirkan 2005]
- maltopentaose + H2O -> maltose + D-glucose + ?; Thermotoga neapolitana [Park 2010]
- maltotetraose + H2O -> 2 maltose; Thermotoga neapolitana, Thermotoga neapolitana 41025 [Park 2010]
- maltotriose + H2O -> maltose + D-glucose; Thermotoga neapolitana [Park 2010]
- oyster glycogen + H2O -> ?; Anabaena sp. [Reyes-Sosa 2010]
- potato soluble starch + H2O -> ? (100% activity); Geobacillus sp., Geobacillus sp. IIPTN / MTCC 5319 [Dheeran 2010]
- potato starch + H2O -> malto-oligosaccharides (potato starch has low affinity toward alpha-amylase AI (12% activity compared to corn starch)); Citrus sinensis [Mohamed 2010]
- pullulan + H2O -> ?; Bacteroides thetaiotaomicron [Koropatkin 2010]
- rabbit glycogen + H2O -> ?; Anabaena sp. [Reyes-Sosa 2010]
- Remazol Brilliant Blue dyed starch + H2O -> malto-oligosaccharides; Ephestia kuehniella [Pytelkova 2009]
- Remazol Brilliant Blue-dyed starch + H2O -> malto-oligosaccharides; Ephestia kuehniella [Pytelkova 2009]
- soluble potato starch + H2O -> maltotriose + maltose + maltotetraose (product: major products of the enzymatic reaction with starch as substrate); Anabaena sp. [Reyes-Sosa 2010]
- soluble starch + H2O -> ?; Thermotoga neapolitana, Thermotoga neapolitana 41025 [Park 2010]
- soluble starch + H2O -> malto-oligosaccharides; Bacillus subtilis, Bacillus subtilis BF768 [Liu 2010a]
- starch + H2O -> ?; uncultured bacterium, Cryptococcus sp. S-2, Bacillus cereus, Brevibacillus sp., Bacillus licheniformis, Brevibacillus borstelensis, Trichoderma pseudokoningii, Laceyella sacchari, Laceyella sacchari TSI-2, Haloterrigena turkmenica, Haloterrigena turkmenica ATCC 51198, Haloterrigena turkmenica NCIMB 13204, Haloterrigena turkmenica DSM 5511, Haloterrigena turkmenica VKM B-1734, Microbacterium foliorum, Microbacterium foliorum GA2, Bacillus sp. MB6 [Peng 2018, Awasthi 2018, Abdulaal 2018, Shukla 2016, Santorelli 2016, Roohi 2018, Paul 2017]
- starch + H2O -> ? (alpha-amylases are classical calcium-binding enzymes, which randomly hydrolyze internal alpha-1,4-glucosidic linkages in starch to produce smaller molecular mass maltodextrins, maltooligosaccharides and glucose); Geobacillus stearothermophilus [Gai 2018]
- starch + H2O -> ? (intestine and muscle alpha-amylase); Ascaris suum [Zoltowska 2001]
- starch + H2O -> ? (salivary alpha-amylase digests a portion of ingested starch in the stomach before it enters the intestine and is exposed to pancreatic amylase. A role of salivary alpha-amylase is bacterial clearance from the mouth and prevention of bacterial attachment to oral surfaces); Homo sapiens [Granger 2007]
- starch + H2O -> D-glucose + maltose + maltotriose; Helicoverpa armigera, Rhizopus arrhizus, Callosobruchus chinensis, Bacillus subtilis, Bacillus subtilis N8 [Bhide 2015, Li 2018, Channale 2016, Arabaci 2018]
- starch + H2O -> D-glucose disaccharides + D-glucose trisaccharides (degradation of raw starch, isozyme Amyl III); Aspergillus awamori, Aspergillus awamori KT-11 [Matsubara 2004]

References:
[Zoltowska 2001] Zoltowska, K. Purification and characterization of alpha-amylases from the intestine and muscle of Ascaris suum (Nematoda) (2001), Acta Biochim. Pol., 48, 763-774.
[Aquino 2003a] Aquino, A.C.; Jorge, J.A.; Terenzi, H.F.; Polizeli, M.L. Studies on a thermostable alpha-amylase from the thermophilic fungus Scytalidium thermophilum (2003), Appl. Microbiol. Biotechnol., 61, 323-328.
[Oudjeriouat 2003] Oudjeriouat, N.; Moreau, Y.; Santimone, M.; Svensson, B.; Marchis-Mouren, G.; Desseaux, V. On the mechanism of alpha-amylase (2003), Eur. J. Biochem., 270, 3871-3879.
[Kim 2001] Kim, J.W.; Flowers, L.O.; Whiteley, M.; Peeples, T.L. Biochemical confirmation and characterization of the family-57-like alpha-amylase of Methanococcus jannaschii (2001), FEMS Microbiol. Rev., 46, 467-473.
[Suvd 2001] Suvd, D.; Fujimoto, Z.; Takase, K.; Matsumura, M.; Mizuno, H. Crystal structure of Bacillus stearothermophilus alpha-amylase: possible factors determining the thermostability (2001), J. Biochem., 129, 461-468.
[Yang 2004] Yang, S.J.; Lee, H.S.; Park, C.S.; Kim, Y.R.; Moon, T.W.; Park, K.H. Enzymatic analysis of an amylolytic enzyme from the hyperthermophilic archaeon Pyrococcus furiosus reveals its novel catalytic properties as both an alpha-amylase and a cyclodextrin-hydrolyzing enzyme (2004), Appl. Environ. Microbiol., 70, 5988-5995.
[Pelegrini 2006] Pelegrini, P.B.; Murad, A.M.; Grossi-de-Sa, M.F.; Mello, L.V.; Romeiro, L.A.; Noronha, E.F.; Caldas, R.A.; Franco, O.L. Structure and enzyme properties of Zabrotes subfasciatus alpha-amylase (2006), Arch. Insect Biochem. Physiol., 61, 77-86.
[Kandra 2005] Kandra, L.; Zajacz, A.; Remenyik, J.; Gyemant, G. Kinetic investigation of a new inhibitor for human salivary alpha-amylase (2005), Biochem. Biophys. Res. Commun., 334, 824-828.
[Li 2005] Li, C.; Begum, A.; Numao, S.; Park, K.H.; Withers, S.G.; Brayer, G.D. Acarbose rearrangement mechanism implied by the kinetic and structural analysis of human pancreatic alpha-amylase in complex with analogues and their elongated counterparts (2005), Biochemistry, 44, 3347-3357.
[Juge 2006] Juge, N.; Nohr, J.; Le Gal-Coeffet, M.F.; Kramhoft, B.; Furniss, C.S.; Planchot, V.; Archer, D.B.; Williamson, G.; Svensson, B. The activity of barley alpha-amylase on starch granules is enhanced by fusion of a starch binding domain from Aspergillus niger glucoamylase (2006), Biochim. Biophys. Acta, 1764, 275-284.
[Bravo Rodriguez 2006] Bravo Rodriguez, V.; Jurado Alameda, E.; Martinez Gallegos, J.F.; Reyes Requena, A.; Garcia Lopez, A.I. Enzymatic hydrolysis of soluble starch with an alpha-amylase from Bacillus licheniformis (2006), Biotechnol. Prog., 22, 718-722.
[Mohamed 2004] Mohamed, M.A. Purification and characterization of alpha-amylase from the infective juveniles of the nematode Heterorhabditis bacteriophora (2004), Comp. Biochem. Physiol. B, 139, 1-9.
[Sakai 2004] Sakai, T.; Satake, H.; Minakata, H.; Takeda, M. Characterization of crustacean cardioactive peptide as a novel insect midgut factor: isolation, localization, and stimulation of alpha-amylase activity and gut contraction (2004), Endocrinology, 145, 5671-5678.
[Najafi 2005a] Najafi, M.F.; Kembhavi, A. One step purification and characterization of an extracellular alpha-amylase from marine Vibrio sp. (2005), Enzyme Microb. Technol., 36, 535-539.
[Yoon 2005] Yoon, S.; Robyt, J.F. Activation and stabilization of 10 starch-degrading enzymes by Triton X-100, polyethylene glycols, and polyvinyl alcohols (2005), Enzyme Microb. Technol., 37, 556-562.
[Mizuno 2004] Mizuno, M.; Tonozuka, T.; Uechi, A.; Ohtaki, A.; Ichikawa, K.; Kamitori, S.; Nishikawa, A.; Sakano, Y. The crystal structure of Thermoactinomyces vulgaris R-47 alpha-amylase II (TVA II) complexed with transglycosylated product (2004), Eur. J. Biochem., 271, 2530-2538.
[Hutcheon 2005] Hutcheon, G.W.; Vasisht, N.; Bolhuis, A. Characterisation of a highly stable alpha-amylase from the halophilic archaeon Haloarcula hispanica (2005), Extremophiles, 9, 487-495.
[Matsubara 2004] Matsubara, T.; Ben Ammar, Y.; Anindyawati, T.; Yamamoto, S.; Ito, K.; Iizuka, M.; Minamiura, N. Degradation of raw starch granules by alpha-amylase purified from culture of Aspergillus awamori KT-11 (2004), J. Biochem. Mol. Biol., 37, 422-428.
[Bak-Jensen 2004] Bak-Jensen, K.S.; Andre, G.; Gottschalk, T.E.; Paes, G.; Tran, V.; Svensson, B. Tyrosine 105 and threonine 212 at outermost substrate binding subsites -6 and +4 control substrate specificity, oligosaccharide cleavage patterns, and multiple binding modes of barley alpha-amylase 1 (2004), J. Biol. Chem., 279, 10093-10102.
[D'Amico 2006] D'Amico, S.; Sohier, J.S.; Feller, G. Kinetics and energetics of ligand binding determined by microcalorimetry: insights into active site mobility in a psychrophilic alpha-amylase (2006), J. Mol. Biol., 358, 1296-1304.
[Ertan 2006] Ertan, F.; Yagar, H.; Balkan, B. Some properties of free and immobilized alpha-amylase from Penicillium griseofulvum by solid state fermentation (2006), Prep. Biochem. Biotechnol., 36, 81-91.
[Demirkan 2005] Demirkan, E.S.; Mikami, B.; Adachi, M.; Higasa, T.; Utsumi, S. alpha-Amylase from B. amyloliquefaciens: purification, characterization, raw starch degradation and expression in E. coli (2005), Process Biochem., 40, 2629-2636.
[Najafi 2005b] Najafi, M.F.; Deobagkar, D.; Deobagkar, D. Purification and characterization of an extracellular alpha-amylase from Bacillus subtilis AX20 (2005), Protein Expr. Purif., 41, 349-354.
[Zhuo 2004] Zhuo, H.; Payan, F.; Qian, M. Crystal structure of the pig pancreatic alpha-amylase complexed with rho-nitrophenyl-alpha-D-maltoside-flexibility in the active site (2004), Protein J., 23, 379-387.
[Granger 2007] Granger, D.A.; Kivlighan, K.T.; el-Sheikh, M.; Gordis, E.B.; Stroud, L.R. Salivary alpha-amylase in biobehavioral research: recent developments and applications (2007), Ann. N. Y. Acad. Sci., 1098, 122-144.
[Bandani 2006] Bandani, A.R.; Balvasi, A. Comparison of alpha-amylase activity in larval stages of flour beetles, Tribolium confusum (Coleoptera: Tenebionidae) (2006), Commun. Agric. Appl. Biol. Sci., 71, 537-541.
[Saltzmann 2006] Saltzmann, K.D.; Saltzmann, K.A.; Neal, J.J.; Scharf, M.E.; Bennett, G.W. Characterization of BGTG-1, a tergal gland-secreted alpha-amylase, from the German cockroach, Blattella germanica (L.) (2006), Insect Mol. Biol., 15, 425-433.
[Junior 2006] Junior, A.V.; do Nascimento, J.R.; Lajolo, F.M. Molecular cloning and characterization of an alpha-amylase occurring in the pulp of ripening bananas and its expression in Pichia pastoris (2006), J. Agric. Food Chem., 54, 8222-8228.
[Konsoula 2008] Konsoula, Z.; Liakopoulou-Kyriakides, M.; Perysinakis, A.; Chira, P.; Afendra, A.; Drainas, C.; Kyriakidis, D.A. Heterologous expression of a hyperthermophilic alpha-amylase in xanthan gum producing Xanthomonas campestris cells (2008), Appl. Biochem. Biotechnol., 149, 99-108.
[Liu 2008b] Liu, Y.H.; Lu, F.P.; Li, Y.; Wang, J.L.; Gao, C. Acid stabilization of Bacillus licheniformis alpha amylase through introduction of mutations (2008), Appl. Microbiol. Biotechnol., 80, 795-803.
[Khemakhem 2009] Khemakhem, B.; Ali, M.B.; Aghajari, N.; Juy, M.; Haser, R.; Bejar, S. Engineering of the alpha-amylase from Geobacillus stearothermophilus US100 for detergent incorporation (2009), Biotechnol. Bioeng., 102, 380-389.
[Nikapitiya 2009] Nikapitiya, C.; Oh, C.; Whang, I.; Kim, C.G.; Lee, Y.H.; Kim, S.J.; Lee, J. Molecular characterization, gene expression analysis and biochemical properties of alpha-amylase from the disk abalone, Haliotis discus discus (2009), Comp. Biochem. Physiol. B, 152, 271-281.
[Alikhajeh 2010] Alikhajeh, J.; Khajeh, K.; Ranjbar, B.; Naderi-Manesh, H.; Lin, Y.H.; Liu, E.; Guan, H.H.; Hsieh, Y.C.; Chuankhayan, P.; Huang, Y.C.; Jeyaraman, J.; Liu, M.Y.; Chen, C.J. Structure of Bacillus amyloliquefaciens alpha-amylase at high resolution: implications for thermal stability (2010), Acta Crystallogr. Sect. F, 66, 121-129.
[Mohamed 2010] Mohamed, S.A.; Drees, E.A.; El-Badry, M.O.; Fahmy, A.S. Biochemical properties of alpha-amylase from peel of Citrus sinensis cv. Abosora (2010), Appl. Biochem. Biotechnol., 160, 2054-2065.
[Prakash 2010] Prakash, O.; Jaiswal, N. alpha-Amylase: an ideal representative of thermostable enzymes (2010), Appl. Biochem. Biotechnol., 160, 2401-2414.
[Ghollasi 2010] Ghollasi, M.; Khajeh, K.; Naderi-Manesh, H.; Ghasemi, A. Engineering of a Bacillus alpha-amylase with improved thermostability and calcium independency (2010), Appl. Biochem. Biotechnol., 162, 444-459.
[Reyes-Sosa 2010] Reyes-Sosa, F.M.; Molina-Heredia, F.P.; De la Rosa, M.A. A novel alpha-amylase from the cyanobacterium Nostoc sp. PCC 7119 (2010), Appl. Microbiol. Biotechnol., 86, 131-141.
[Dheeran 2010] Dheeran, P.; Kumar, S.; Jaiswal, Y.K.; Adhikari, D.K. Characterization of hyperthermostable alpha-amylase from Geobacillus sp. IIPTN (2010), Appl. Microbiol. Biotechnol., 86, 1857-1866.
[Park 2010] Park, K.M.; Jun, S.Y.; Choi, K.H.; Park, K.H.; Park, C.S.; Cha, J. Characterization of an exo-acting intracellular alpha-amylase from the hyperthermophilic bacterium Thermotoga neapolitana (2010), Appl. Microbiol. Biotechnol., 86, 555-566.
[Larson 2010] Larson, S.B.; Day, J.S.; McPherson, A. X-ray crystallographic analyses of pig pancreatic alpha-amylase with limit dextrin, oligosaccharide, and alpha-cyclodextrin (2010), Biochemistry, 49, 3101-3115.
[Liu 2010a] Liu, Y.; Lu, F.; Chen, G.; Snyder, C.L.; Sun, J.; Li, Y.; Wang, J.; Xiao, J. High-level expression, purification and characterization of a recombinant medium-temperature alpha-amylase from Bacillus subtilis (2010), Biotechnol. Lett., 32, 119-124.
[Yezdani 2010] Yezdani, E.; Sendi, J.J.; Zibaee, A.; Ghadamyari, M. Enzymatic properties of alpha-amylase in the midgut and the salivary glands of mulberry moth, Glyphodes pyloalis Walker (Lepidoptera: Pyralidae) (2010), C. R. Biol., 333, 17-22.
[Liu 2010b] Liu, Y.; Shen, W.; Shi, G.Y.; Wang, Z.X. Role of the calcium-binding residues Asp231, Asp233, and Asp438 in alpha-amylase of Bacillus amyloliquefaciens as revealed by mutational analysis (2010), Curr. Microbiol., 60, 162-166.
[Pytelkova 2009] Pytelkova, J.; Hubert, J.; Lepsik, M.; Sobotnik, J.; Sindelka, R.; Krizkova, I.; Horn, M.; Mares, M. Digestive alpha-amylases of the flour moth Ephestia kuehniella--adaptation to alkaline environment and plant inhibitors (2009), FEBS J., 276, 3531-3546.
[Yadav 2009] Yadav, J.K.; Prakash, V. Thermal stability of alpha-amylase in aqueous cosolvent systems (2009), J. Biosci., 34, 377-387.
[Kumari 2010] Kumari, A.; Singh, V.K.; Fitter, J.; Polen, T.; Kayastha, A.M. Alpha-amylase from germinating soybean (Glycine max) seeds - purification, characterization and sequential similarity of conserved and catalytic amino acid residues (2010), Phytochemistry, 71, 1657-1666.
[Hostinova 2010] Hostinova, E.; Janecek, S.; Gasperik, J. Gene sequence, bioinformatics and enzymatic characterization of alpha-amylase from Saccharomycopsis fibuligera KZ (2010), Protein J., 29, 355-364.
[Koropatkin 2010] Koropatkin, N.M.; Smith, T.J. SusG: a unique cell-membrane-associated alpha-amylase from a prominent human gut symbiont targets complex starch molecules (2010), Structure, 18, 200-215.
[Haseltine 1999a] Haseltine, C.; Montalvo-Rodriguez, R.; Carl, A.; Bini, E.; Blum, P. Extragenic pleiotropic mutations that repress glycosyl hydrolase expression in the hyperthermophilic archaeon Sulfolobus solfataricus (1999), Genetics, 152, 1353-1361.
[Tachibana 1996] Tachibana, Y.; Mendez Leclerre, M.; Fujiwara, S.; Takagi, M.; Imanaka, T. Cloning and expression of the alpha-amylase gene from the hyperthermophilic archaeon Pyrococcus sp. KOD 1, and characterization of the enzyme (1996), J. Ferment. Bioeng., 82, 224-232.
[Ellen 2009] Ellen, A.F.; Albers, S.V.; Driessen, A.J. Comparative study of the extracellular proteome of Sulfolobus species reveals limited secretion. (2009), Extremophiles, 14, 87-98.
[Worthington 2003] Worthington, P.; Hoang, V.; Perez-Pomares, F.; Blum, P. Targeted disruption of the alpha-amylase gene in the hyperthermophilic archaeon Sulfolobus solfataricus (2003), J. Bacteriol., 185, 482-488.
[Lim 2007] Lim, J.K.; Lee, H.S.; Kim, Y.J.; Bae, S.S.; Jeon, J.H.; Kang, S.G.; Lee, J.H. Critical factors to high thermostability of an alpha-amylase from hyperthermophilic archaeon Thermococcus onnurineus NA1 (2007), J. Microbiol. Biotechnol., 17, 1242-1248.
[Onodera 2013] Onodera, M.; Yatsunami, R.; Tsukimura, W.; Fukui, T.; Nakasone, K.; Takashina, T.; Nakamura, S. Gene analysis, expression, and characterization of an intracellular alpha-amylase from the extremely halophilic archaeon Haloarcula japonica (2013), Biosci. Biotechnol. Biochem., 77, 281-288.
[Zorgani 2014] Zorgani, M.A.; Patron, K.; Desvaux, M. New insight in the structural features of haloadaptation in alpha-amylases from halophilic Archaea following homology modeling strategy: folded and stable conformation maintained through low hydrophobicity and highly negative charged surface (2014), J. Comput. Aided Mol. Des., 28, 721-734.
[Yang 2013] Yang, G.; Yang, G.; Aprile, L.; Turturo, V.; Pucciarelli, S.; Pucciarelli, S.; Miceli, C. Characterization and comparative analysis of psychrophilic and mesophilic alpha-amylases from Euplotes species: a contribution to the understanding of enzyme thermal adaptation (2013), Biochem. Biophys. Res. Commun., 438, 715-720.
[Mizutani 2012] Mizutani, K.; Toyoda, M.; Otake, Y.; Yoshioka, S.; Takahashi, N.; Mikami, B. Structural and functional characterization of recombinant medaka fish alpha-amylase expressed in yeast Pichia pastoris (2012), Biochim. Biophys. Acta, 1824, 954-962.
[Cipolla 2012] Cipolla, A.; Delbrassine, F.; Da Lage, J.L.; Feller, G. Temperature adaptations in psychrophilic, mesophilic and thermophilic chloride-dependent alpha-amylases (2012), Biochimie, 94, 1943-1950.
[Choi KH 2015] Choi KH, Cha J. Membrane-bound amylopullulanase is essential for starch metabolism of Sulfolobus acidocaldarius DSM639 (2015), Extremophiles, 19, 909-920.
[Hameed 2017] Hameed, U.; Price, I.; Ikram-Ul-Ha, I.; Ke, A.; Wilson, D.; Mirza, O. Functional characterization and crystal structure of thermostable amylase from Thermotoga petrophila, reveals high thermostability and an unusual form of dimerization (2017), Biochim. Biophys. Acta, 1865, 1237-1245 .
[Kim 2017] Kim, S.M.; Park, H.; Choi, J.I. Cloning and characterization of cold-adapted alpha-amylase from antarctic Arthrobacter agilis (2017), Appl. Biochem. Biotechnol., 181, 1048-1059 .
[Peng 2018] Peng, H.; Li, R.; Li, F.; Zhai, L.; Zhang, X.; Xiao, Y.; Gao, Y. Extensive hydrolysis of raw rice starch by a chimeric alpha-amylase engineered with alpha-amylase (AmyP) and a starch-binding domain from Cryptococcus sp. S-2 (2018), Appl. Microbiol. Biotechnol., 102, 743-750 .
[Bhide 2015] Bhide, A.J.; Channale, S.M.; Patil, S.S.; Gupta, V.S.; Ramasamy, S.; Giri, A.P. Biochemical, structural and functional diversity between two digestive alpha-amylases from Helicoverpa armigera (2015), Biochim. Biophys. Acta, 1850, 1719-1728 .
[Awasthi 2018] Awasthi, M.K.; Wong, J.W.C.; Kumar, S.; Awasthi, S.K.; Wang, Q.; Wang, M.; Ren, X.; Zhao, J.; Chen, H.; Zhang, Z. Biodegradation of food waste using microbial cultures producing thermostable alpha-amylase and cellulase under different pH and temperature (2018), Biores. Technol., 248, 160-170 .
[Abdulaal 2018] Abdulaal, W.H. Purification and characterization of alpha-amylase from Trichoderma pseudokoningii (2018), BMC Biochem., 19, 4 .
[Li 2018] Li, S.; Yang, Q.; Tang, B.; Chen, A. Improvement of enzymatic properties of Rhizopus oryzae alpha-amylase by site-saturation mutagenesis of histidine 286 (2018), Enzyme Microb. Technol., 117, 96-102 .
[Gai 2018] Gai, Y.; Chen, J.; Zhang, S.; Zhu, B.; Zhang, D. Property improvement of alpha-amylase from Bacillus stearothermophilus by deletion of amino acid residues arginine 179 and glycine 180 (2018), Food Technol. Biotechnol., 56, 58-64 .
[Parashar 2017] Parashar, D.; Satyanarayana, T. Production of chimeric acidic alpha-amylase by the recombinant Pichia pastoris and its applications (2017), Front. Microbiol., 8, 493 .
[Channale 2016] Channale, S.M.; Bhide, A.J.; Yadav, Y.; Kashyap, G.; Pawar, P.K.; Maheshwari, V.L.; Ramasamy, S.; Giri, A.P. Characterization of two coleopteran alpha-amylases and molecular insights into their differential inhibition by synthetic alpha-amylase inhibitor, acarbose (2016), Insect Biochem. Mol. Biol., 74, 1-11 .
[Myers 2018] Myers, A.J.; Gondhalekar, A.D.; Fardisi, M.; Pluchar, K.D.; Saltzmann, K.D.; Bennett, G.W.; Scharf, M.E. RNA interference and functional characterization of a tergal gland alpha amylase in the German cockroach, Blattella germanica L. (2018), Insect Mol. Biol., 27, 143-153 .
[Homaei 2016] Homaei, A.; Ghanbarzadeh, M.; Monsef, F. Biochemical features and kinetic properties of alpha-amylases from marine organisms (2016), Int. J. Biol. Macromol., 83, 306-314 .
[Shukla 2016] Shukla, R.J.; Singh, S.P. Structural and catalytic properties of immobilized alpha-amylase from Laceyella sacchari TSI-2 (2016), Int. J. Biol. Macromol., 85, 208-216 .
[Santorelli 2016] Santorelli, M.; Maurelli, L.; Pocsfalvi, G.; Fiume, I.; Squillaci, G.; La Cara, F.; Del Monaco, G.; Morana, A. Isolation and characterisation of a novel alpha-amylase from the extreme haloarchaeon Haloterrigena turkmenica (2016), Int. J. Biol. Macromol., 92, 174-184 .
[Roohi 2018] Roohi, A.; Kuddus, M. Strain improvement studies on Microbacterium foliorum GA2 for production of alpha-amylase in solid state fermentation Biochemical characteristics and wash performance analysis at low temperatures (2018), J. Gen. Appl. Microbiol., 63, 347-354 .
[Parashar 2016] Parashar, D.; Satyanarayana, T. A chimeric alpha-amylase engineered from Bacillus acidicola and Geobacillus thermoleovorans with improved thermostability and catalytic efficiency (2016), J. Ind. Microbiol. Biotechnol., 43, 473-484 .
[Abdullah 2015] Abdullah, R.; Ikram-Ul-Ha, I. Purification and characterisation of alpha-amylase produced by mutant strain of Aspergillus oryzae EMS-18 (2015), Nat. Prod. Res., 29, 710-716 .
[Arabaci 2018] Arabaci, N.; Arikan, B. Isolation and characterization of a cold-active, alkaline, detergent stable alpha-amylase from a novel bacterium Bacillus subtilis N8 (2018), Prep. Biochem. Biotechnol., 48, 419-426 .
[Paul 2017] Paul, J.; Lall, B.; Jadhav, S.; Tiwari, K. Parameters optimization and kinetics study of alpha-amylase enzyme of Bacillus sp. MB6 isolated from vegetable waste (2017), Process Biochem., 52, 123-129 .
[Sanchez 2019] Sanchez, A.C.; Ravanal, M.C.; Andrews, B.A.; Asenjo, J.A. Heterologous expression and biochemical characterization of a novel cold-active alpha-amylase from the Antarctic bacteria Pseudoalteromonas sp. 2-3 (2019), Protein Expr. Purif., 155, 78-85 .
[Liao 2019] Liao, S.M.; Liang, G.; Zhu, J.; Lu, B.; Peng, L.X.; Wang, Q.Y.; Wei, Y.T.; Zhou, G.P.; Huang, R.B. Influence of calcium ions on the thermal characteristics of alpha-amylase from thermophilic Anoxybacillus sp. GXS-BL (2019), Protein Pept. Lett., 26, 148-157 .